Reaction: 2 oxidized [2Fe-2S]-[ferredoxin] + H2 = 2 reduced [2Fe-2S]-[ferredoxin]
Not balanced or not checked.

The same reaction in each source database:
- Rhea: H2 + 2 oxidized [2Fe-2S]-[ferredoxin] = 2 reduced [2Fe-2S]-[ferredoxin] + 2 H(+)

Names: ferredoxin hydrogenase
EC numbers: 1.12.7.2 (ferredoxin hydrogenase)
Source identifiers: Rhea 17445
MetaNetX MNXR165877
